capsule polysaccharide biosynthesis locus of Streptococcus suis (PUL0280)

Experimentally studied polysaccharide utilization locus (dbCAN-PUL).
Substrate: capsule polysaccharide
Direction: biosynthesis
Organism: Streptococcus suis
Genome: CP000407.1, 552507-570820
Loci: SSU05_0564-SSU05_0578
Evidence: microarray, qRT-PCR
PMID: 23226442
CAZyme families: GT4,GT4,GT2,GT2,GT2
Paper: HP0197 contributes to CPS synthesis and the virulence of Streptococcus suis via CcpA. 23226442, PLoS One. 2012;7(11):e50987. doi: 10.1371/journal.pone.0050987. Epub 2012 Nov 30.

Streptococcus suis serotype 2 (SS2), a major swine pathogen and an emerging zoonotic agent, has greatly challenged global public health. The encoding proteins with unknown functions the bacterium encodes are an obstruction to studies of the pathogenesis. A novel surface protective antigen HP0197 is one of these proteins which have no sequence homology to any known protein. In the present study, the protein was determined to be involved in bacterial virulence through an evaluation of the isogenic mutant (Deltahp0197) in both mice and pigs. The experimental infection also indicated that Deltahp0197 could be cleared easily during infection, which could be attributed to the reduced thickness of the capsular polysaccharides (CPS) and the significantly reduced phagocytotic resistance. Microarrays-based comparative transcriptome analysis suggested that the suppressed expression of the operon responsible for CPS synthesis might be reversed by CcpA activity, which controlled global regulation of carbon catabolite through the binding of the CcpA and HPr-Ser-46-P to the catabolite-responsive elements (cre) of the target operons. The hypothesis was approved by the fact that the purified FLAG-tagged HPr from WT stain exhibited a higher binding activity to cre with CcpA compared to the Deltahp0197 by the Electrophoretic Mobility Shift Assay, suggesting lower level of phosphorylation of the phosphocarrier protein HPr at residue Ser-46 (HPr-Ser-46P) in Deltahp0197. These indicated that HP0197 could enhance CcpA activity to control the expression of genes involved in carbohydrate utilization and CPS synthesis, thus contributing to the virulence of S. suis.

Genes in order:

SSU05_0564, 1-1452 (+)
SSU05_0565, 1470-2159 (+): transporter, TC 8.A.3.2.3
SSU05_0566, 2169-2864 (+): transporter, TC 8.A.3.2.2
SSU05_0567, 2890-3618 (+)
SSU05_0568, 3643-4881 (+): transporter, TC 9.B.18.1.2
SSU05_0569, 5056-6225 (+): CAZyme, GT4
SSU05_0570, 6229-7386 (+): CAZyme, GT4
SSU05_0571, 7700-9145 (+): CAZyme, GT2 + GT2_Glyco_tranf_2_4
SSU05_0572, 9180-10412 (+)
SSU05_0573, 10551-11549 (+): CAZyme, GT2_Glycos_transf_2 + GT2
SSU05_0574, 11542-12546 (+): CAZyme, GT2_Glycos_transf_2 + GT2
SSU05_0575, 14389-15204 (+)
SSU05_0576, 15244-15360 (+)
SSU05_0577, 15369-16775 (+)
SSU05_0578, 17298-18314 (+)